Ortholog: heterogeneous nuclear ribonucleoprotein Q
KEGG ortholog K13160
Symbol: SYNCRIP, HNRNPQ

Functional classification:
KEGG Orthology (KO) > Brite Hierarchies > Protein families: genetic information processing > Spliceosome
Spliceosome > Other splicing related proteins > Spliceosome associated proteins (SAPs) > HnRNP proteins

Genes in model organisms:
Homo sapiens (human): SYNCRIP
Mus musculus (house mouse): Syncrip
Rattus norvegicus (rat): 100910033, Syncrip
Danio rerio (zebrafish): syncripl, syncrip

References:
Blanc V et al. Identification of GRY-RBP as an apolipoprotein B RNA-binding protein that interacts with both apobec-1 and apobec-1 complementation factor to modulate C to U editing. J Biol Chem 276:10272-83 (2001) doi:10.1074/jbc.M006435200
Mizutani A et al. SYNCRIP, a cytoplasmic counterpart of heterogeneous nuclear ribonucleoprotein R, interacts with ubiquitous synaptotagmin isoforms. J Biol Chem 275:9823-31 (2000) doi:10.1074/jbc.275.13.9823
